PTX3 (pentraxin 3)
Homo sapiens, CollecTRI2

Regulator class: other regulator or complex
Content: signed links from curated resources and from text mining of abstracts (ExTRI2); counts in brackets are statements of an increase or a decrease

Targets with no sign in the literature, given a positive sign by the database's default rules (2):
- TH (tyrosine hydroxylase): TFactS; PMID 20100814
- POMC (proopiomelanocortin): TFactS; PMID 20100814
